# lutein Delta4-Delta5-isomerase
KEGG reaction R12003

Equation
Lutein <=> meso-Zeaxanthin

Compounds
* Lutein (C08601, C40H56O2)
* meso-Zeaxanthin (C21836, C40H56O2)

Enzymes
* lutein isomerase (EC 5.3.3.22)

Cross-references
* RHEA: 12732
